Reaction: sn-glycerol 3-phosphate (MNXM66) = dihydroxyacetone phosphate (MNXM77) + 2 e(-) (MNXM861)
Not balanced or not checked.
Compounds:
- sn-glycerol 3-phosphate (MNXM66; chebi:57597), C3H7O6P, charge -2, SMILES O=P([O-])([O-])OC[C@H](O)CO
- dihydroxyacetone phosphate (MNXM77; chebi:57642), C3H5O6P, charge -2, SMILES O=C(CO)COP(=O)([O-])[O-]
- e(-) (MNXM861; chebi:10545)

The same reaction in each source database:
- MetaCyc: glycerone phosphate + 2 H+ + 2 E- => sn-glycerol 3-phosphate
- ModelSEED: 2 H+ + Glycerone-phosphate + 2 e- = Glycerol-3-phosphate
- ModelSEED: Glycerol-3-phosphate = 2 H+ + Glycerone-phosphate + 2 e-

Names: RXN0-5257.c; RXN0-5257; rxn1434_g

Source identifiers: MetaCyc RXN0-5257, ModelSEED rxn26179, ModelSEED rxn32600
MetaNetX MNXR123235
